Pathway figure: Crosstalk between insulin resistance in metabolic organs and molecular inflammation in non-metabolic organs
Paper: Age-related inflammation and insulin resistance: a review of their intricate interdependency. Min Hi Park, et al. Arch Pharm Res. 2014;37(12):1507-1514. PMC4246128, F3
Automatic matches of the figure's words to Homo sapiens gene names (unchecked): IKBKB, NFKB1, AKT3, CHUK, AKT2, IKBKG, AKT1

Caption: Crosstalk between insulin resistance in metabolic organs and molecular inflammation in non-metabolic organs. The serum insulin concentration is up regulated in an insulin resistance state. Insulin resistance-induced hyperinsulinemia stimulates inflammatory responses in non-metabolic organs such as kidney by activating the Akt/IκB kinase (IKK) signaling pathway
